MNXR205923: reaction in the MetaNetX namespace

Reaction: 1-Pentadecanoylglycerophosphoethanolamine (C15:0 Pe) + cholesterol ester = cholesterol + 1,2-distearoylphosphatidylethanolamine
Not balanced or not checked.

The same reaction in each source database:
- VMH LCAT47e: cholesterol + phosphatidylethanolamine => cholesterol ester + 1-Pentadecanoylglycerophosphoethanolamine (C15:0 Pe)
